Reaction: undecaprenyl diphosphate (MNXM1364680) [side 1] + H2O (WATER) [side 2] = 3 H(+) (MNXM1) [side 1] + Undecaprenyl phosphate (MNXM733031) [side 1] + phosphate (MNXM9) [side 2]
Mass and charge balanced. Transport between compartments.
Compounds:
- undecaprenyl diphosphate (MNXM1364680; chebi:53042), C55H92O7P2, charge 0, SMILES CC(C)=CCCC(C)=CCCC(C)=CCCC(C)=CCCC(C)=CCCC(C)=CCCC(C)=CCCC(C)=CCCC(C)=CCCC(C)=CCCC(C)=CCOP(=O)(O)OP(=O)(O)O
- H2O (WATER; mnx:WATER), H2O, charge 0, SMILES [H]O[H]
- H(+) (MNXM1; mnx:PROTON), H, charge 1, SMILES [H+]
- Undecaprenyl phosphate (MNXM733031; biggM:udcpp), C55H90O4P, charge -1, SMILES CC(C)=CCCC(C)=CCCC(C)=CCCC(C)=CCCC(C)=CCCC(C)=CCCC(C)=CCCC(C)=CCCC(C)=CCCC(C)=CCCC(C)=CCOP(=O)([O-])O
- phosphate (MNXM9; chebi:43474), HO4P, charge -2, SMILES [H]OP(=O)([O-])[O-]

The same reaction in each source database:
- BiGG: H+ [cytosol] + Phosphate [cytosol] + Undecaprenyl phosphate [w] = H2O H2O [cytosol] + Undecaprenyl diphosphate [w]

Names: Undecaprenyl-diphosphatase (cell wall)

Source identifiers: BiGG UDCPDPw
MetaNetX MNXR163178
